Pathway: L-ascorbate degradation
Organism: Salmonella paratyphi B (strain ATCC BAA-1250 / SPB7)

Class: Cofactor degradation

Sub-pathway: D-xylulose 5-phosphate from L-ascorbate
Step 1 of 4: Probable L-ascorbate-6-phosphate lactonase UlaG, gene ulaG (SPAB_05516), UniProt A9N508, EC 3.1.1.-
  L-ascorbate 6-phosphate + H2O = 3-dehydro-L-gulonate 6-phosphate [RHEA:28803]
  Cofactors: a divalent metal cation
  Location: Cytoplasm
  Evidence for the pathway: by sequence model
Step 2 of 4: 3-keto-L-gulonate-6-phosphate decarboxylase UlaD, gene ulaD (SPAB_05520), UniProt A9N512, EC 4.1.1.85
  3-dehydro-L-gulonate 6-phosphate + H(+) = L-xylulose 5-phosphate + CO2 [RHEA:14353]
  Cofactors: Mg(2+)
  Evidence for the pathway: by sequence model
Step 3 of 4: L-ribulose-5-phosphate 3-epimerase UlaE, gene ulaE (SPAB_05521), UniProt A9N513, EC 5.1.3.22
  L-ribulose 5-phosphate = L-xylulose 5-phosphate [RHEA:18497]
  Evidence for the pathway: by sequence model
Step 4 of 4: L-ribulose-5-phosphate 4-epimerase UlaF, gene ulaF (SPAB_05522), UniProt A9N514, EC 5.1.3.4
  L-ribulose 5-phosphate = D-xylulose 5-phosphate [RHEA:22368]
  Cofactors: Zn(2+)
  Evidence for the pathway: by sequence model
